Text mining of the figure suggests these Homo sapiens genes: RPS6KA4, RPS6KA5, RPS6KA3, RPS6KA2, MAPK7, RPS6KA1, RPS6KA6

Caption: Proposed Signaling Pathway Linking High Glucose to Respiratory Inhibition.
Paper: Role of p90RSK in regulating the Crabtree effect: implications for cancer. Emily K. Redman, et al. Biochem Soc Trans. ;41(1):124-126. PMC4030437, F2
Pathway figure: Proposed Signaling Pathway Linking High Glucose to Respiratory Inhibition
